VPS28 (Homo sapiens): relations recorded in Comparative Toxicogenomics Database

VPS28 is affected by Selenium [PMID 19244175]; acrolein [PMID 32699268]; aflatoxin B1 [PMID 27153756]; all-trans-retinoic acid [PMID 33167477]; alpha-pinene [PMID 32699268]; benzo[a]pyrene [PMID 27901495]; bisphenol A [PMID 31601247]; cobalt dichloride [PMID 19320972]; cyclosporin A [PMID 25562108]; doxorubicin [PMID 29803840]; hydrogen peroxide [PMID 20044591, 21179406]; ivermectin [PMID 32959892]; menadione [PMID 20044591]; ozone [PMID 32699268]; piroxicam [PMID 21858171]; potassium chromate [PMID 22714537]; valproic acid [PMID 23179753, 27188386, 29154799]; volatile organic compound [PMID 32699268].